Transport in Lactiplantibacillus plantarum (part 2 of 2)
Subsystem of Ankrah2021 - Genome scale metabolic model of Drosophila gut microbe Lactobacillus plantarum (BioModels MODEL2002040006), a genome-scale metabolic model of Lactiplantibacillus plantarum. It holds 167 reactions and 144 genes.

- R Acetoin [extracellular] ⇌ R Acetoin [cytoplasm]. ACTNRdiff, no gene assigned.
- S Acetoin [extracellular] ⇌ S Acetoin [cytoplasm]. ACTNSdiff, no gene assigned.
- (2-Aminoethyl)phosphonate [extracellular] + ATP [cytoplasm] + H2O [cytoplasm] → (2-Aminoethyl)phosphonate [cytoplasm] + ADP [cytoplasm] + H+ [cytoplasm] + Phosphate [cytoplasm]. 2 Aminoethyl phosphonate AEP transport via ABC system, encoded by (LpDm1_0806 and LpDm1_0805 and LpDm1_0807) or (LpDm1_0806 and LpDm1_0805 and LpDm1_0808).
- 2-Oxoglutarate [extracellular] + H+ [extracellular] ⇌ 2-Oxoglutarate [cytoplasm] + H+ [cytoplasm]. 2 oxoglutarate reversible transport via symport, encoded by LpDm1_1138.
- L-Arabinose [extracellular] + ATP [cytoplasm] + H2O [cytoplasm] → ADP [cytoplasm] + L-Arabinose [cytoplasm] + H+ [cytoplasm] + Phosphate [cytoplasm]. L-arabinose transport via ABC system (EC 3.6.3.17), encoded by (LpDm1_2961 and LpDm1_2959 and LpDm1_2960) or LpDm1_2953.
- L-Arabinose [extracellular] + H+ [extracellular] ⇌ L-Arabinose [cytoplasm] + H+ [cytoplasm]. L-arabinose transport via proton symport, encoded by LpDm1_0988.
- (R,R)-2,3-Butanediol [cytoplasm] ⇌ (R,R)-2,3-Butanediol [extracellular]. BTDt1-RR, encoded by non-geneassociatedreaction.
- Benzaldehyde [cytoplasm] ⇌ Benzaldehyde [extracellular]. Benzaldehyde transport, encoded by non-geneassociatedreaction.
- Cellobiose [extracellular] + Phosphoenolpyruvate [cytoplasm] → 6-Phospho-beta-D-glucosyl-(1,4)-D-glucose [cytoplasm] + Pyruvate [cytoplasm]. Cellobiose transport via PEPPyr PTS, encoded by (LpDm1_2643 and LpDm1_2642 and LpDm1_2641 and LpDm1_1289 and LpDm1_1290) or (LpDm1_0566 and LpDm1_0565 and LpDm1_1289 and LpDm1_1290). EII_celb;hpr;ptsI
- Citrate [extracellular] + H+ [extracellular] ⇌ Citrate [cytoplasm] + H+ [cytoplasm]. CITt6, encoded by non-geneassociatedreaction.
- Dihydroxyacetone [extracellular] ⇌ Dihydroxyacetone [cytoplasm]. Dihydroxyacetone transport via facilitated diffusion, encoded by LpDm1_1361.
- Diacetyl [cytoplasm] ⇌ Diacetyl [extracellular]. Diacetyl diffusion, encoded by non-geneassociatedreaction.
- H+ [extracellular] + D-Lactate [extracellular] ⇌ H+ [cytoplasm] + D-Lactate [cytoplasm]. D-LACt2, encoded by LpDm1_2717.
- Ethanolamine [extracellular] + H+ [extracellular] ⇌ Ethanolamine [cytoplasm] + H+ [cytoplasm]. ETHAt2, no gene assigned.
- Thyminose [extracellular] + H+ [extracellular] → Thyminose [cytoplasm] + H+ [cytoplasm]. Deoxyribose transport in via proton symporter, encoded by LpDm1_2975.
- Ethanol [extracellular] ⇌ Ethanol [cytoplasm]. ETOHt1, encoded by non-geneassociatedreaction.
- Formate [extracellular] + H+ [extracellular] ⇌ Formate [cytoplasm] + H+ [cytoplasm]. Formate transport in via proton symport, encoded by non-geneassociatedreaction.
- D-Fructose [extracellular] + Phosphoenolpyruvate [cytoplasm] → D-Fructose 1-phosphate [cytoplasm] + Pyruvate [cytoplasm]. D-fructose transport via PEP:Pyr PTS, encoded by LpDm1_0366 and LpDm1_1289 and LpDm1_1290. EII_fru;hpr;ptsI
- L-Fucose [extracellular] + H+ [extracellular] ⇌ L-Fucose [cytoplasm] + H+ [cytoplasm]. L-fucose transport via proton symport, encoded by no_DmCS_equivalent.
- 4-Aminobutanoate [extracellular] + H+ [extracellular] ⇌ 4-Aminobutanoate [cytoplasm] + H+ [cytoplasm]. GABAt6, encoded by non-geneassociatedreaction.
- Galactitol [extracellular] + Phosphoenolpyruvate [cytoplasm] → Galactitol 1-phosphate [cytoplasm] + Pyruvate [cytoplasm]. Galactitol transport via PEP:Pyr PTS, no gene assigned. EII_galt;hpr;ptsI
- ATP [cytoplasm] + D-Glucose [extracellular] + H2O [cytoplasm] → ADP [cytoplasm] + D-Glucose [cytoplasm] + H+ [cytoplasm] + Phosphate [cytoplasm]. D-glucose transport via ABC system (EC 3.6.3.17), encoded by (LpDm1_2961 and LpDm1_2960 and LpDm1_2959) or LpDm1_2953.
- D-Glucose [extracellular] + Phosphoenolpyruvate [cytoplasm] → D-Glucose 6-phosphate [cytoplasm] + Pyruvate [cytoplasm]. D-glucose transport via PEP:Pyr PTS, encoded by (LpDm1_1108 and LpDm1_1289 and LpDm1_1290) or (LpDm1_2078 and LpDm1_1289 and LpDm1_1290). EII_acga_glc;hpr;ptsI
- D-Glucose [extracellular] + H+ [extracellular] → D-Glucose [cytoplasm] + H+ [cytoplasm]. GLCt, no gene assigned.
- ATP [cytoplasm] + Glycerol 3-phosphate [extracellular] + H2O [cytoplasm] → ADP [cytoplasm] + Glycerol 3-phosphate [cytoplasm] + H+ [cytoplasm] + Phosphate [cytoplasm]. Sn-Glycerol 3-phosphate transport via ABC system (EC 3.6.3.20), encoded by LpDm1_0097 or LpDm1_0094 or LpDm1_0095 or LpDm1_0096.
- Glycolate [extracellular] + H+ [extracellular] ⇌ Glycolate [cytoplasm] + H+ [cytoplasm]. Glycolate transport via proton symport, reversible, encoded by non-geneassociatedreaction.
- (R)-3-(4-Hydroxyphenyl)lactate [cytoplasm] + H+ [cytoplasm] ⇌ (R)-3-(4-Hydroxyphenyl)lactate [extracellular] + H+ [extracellular]. HPLACt6, encoded by non-geneassociatedreaction.
- H+ [cytoplasm] + imidazole lactate [cytoplasm] ⇌ H+ [extracellular] + imidazole lactate [extracellular]. IMLACt6, encoded by non-geneassociatedreaction.
- Indolelactate [cytoplasm] → Indolelactate [extracellular]. INDLACt, encoded by non-geneassociatedreaction.
- H+ [extracellular] + Lactose [extracellular] ⇌ H+ [cytoplasm] + Lactose [cytoplasm]. LCTSt6, encoded by LpDm1_1069 or LpDm1_1052.
- H+ [extracellular] + L-Malate [extracellular] ⇌ H+ [cytoplasm] + L-Malate [cytoplasm]. MALt2, encoded by LpDm1_0856.
- ATP [cytoplasm] + H2O [cytoplasm] + Maltose [extracellular] → ADP [cytoplasm] + H+ [cytoplasm] + Maltose [cytoplasm] + Phosphate [cytoplasm]. Maltose transport via ABC system (EC 3.6.3.19), encoded by LpDm1_1365 and LpDm1_1366 and LpDm1_1367 and LpDm1_1368.
- D-Mannose [extracellular] + Phosphoenolpyruvate [cytoplasm] → D-Mannose 6-phosphate [cytoplasm] + Pyruvate [cytoplasm]. D-mannose transport via PEP:Pyr PTS, encoded by (LpDm1_0868 and LpDm1_0867 and LpDm1_0864 and LpDm1_0863 and LpDm1_1289 and LpDm1_1290) or (LpDm1_0869 and LpDm1_0868 and LpDm1_0867 and LpDm1_1289 and LpDm1_1290). EII_man;hpr;ptsI
- H+ [extracellular] + Melibiose [extracellular] → H+ [cytoplasm] + Melibiose [cytoplasm]. Melibiose transport in via symport, encoded by LpDm1_1052.
- Methional [cytoplasm] ⇌ Methional [extracellular]. METHALt, encoded by non-geneassociatedreaction.
- D-Mannitol [extracellular] + Phosphoenolpyruvate [cytoplasm] → D-Mannitol 1-phosphate [cytoplasm] + Pyruvate [cytoplasm]. Mannitol transport via PEP:Pyr PTS, encoded by LpDm1_2210 and LpDm1_2208 and LpDm1_1289 and LpDm1_1290. EII_mnl;hpr;ptsI
- H+ [extracellular] + Orotate [extracellular] ⇌ H+ [cytoplasm] + Orotate [cytoplasm]. OROt6, encoded by non-geneassociatedreaction.
- 4-Aminobenzoate [extracellular] ⇌ 4-Aminobenzoate [cytoplasm]. PABAt, encoded by non-geneassociatedreaction.
- Phenylacetaldehyde [cytoplasm] ⇌ Phenylacetaldehyde [extracellular]. Phenylacetaldehyde transport  extracellular, encoded by non-geneassociatedreaction.
- Phenylethyl alcohol [cytoplasm] ⇌ Phenylethyl alcohol [extracellular]. Phenylethylalcohol transport, encoded by non-geneassociatedreaction.
- Phenol [cytoplasm] ⇌ Phenol [extracellular]. PHENt, encoded by non-geneassociatedreaction.
- Phenyl lactate [cytoplasm] → Phenyl lactate [extracellular]. PHLACt, encoded by non-geneassociatedreaction.
- H+ [extracellular] + D-Ribose [extracellular] → H+ [cytoplasm] + D-Ribose [cytoplasm]. Ribose transport in via proton symporter, encoded by LpDm1_2974 or LpDm1_2975.
- Phosphoenolpyruvate [cytoplasm] + D-Sorbitol [extracellular] → Pyruvate [cytoplasm] + D-Sorbitol 6-phosphate [cytoplasm]. D-sorbitol transport via PEP:Pyr PTS, no gene assigned. EII_sbt;hpr;ptsI
- Succinyl-CoA [extracellular] ⇌ Succinyl-CoA [cytoplasm]. SUCCOAtr, no gene assigned.
- H+ [extracellular] + Succinate [extracellular] ⇌ H+ [cytoplasm] + Succinate [cytoplasm]. SUCCt6, encoded by non-geneassociatedreaction.
- Phosphoenolpyruvate [cytoplasm] + Sucrose [extracellular] → Pyruvate [cytoplasm] + Sucrose 6'-phosphate [cytoplasm]. Sucrose transport via PEP:Pyr PTS, no gene assigned. EII_suc;EII_glc;hpr;ptsI
- Phosphoenolpyruvate [cytoplasm] + Trehalose [extracellular] → Pyruvate [cytoplasm] + alpha,alpha'-Trehalose 6-phosphate [cytoplasm]. Trehalose transport via PEP:Pyr PTS (EC 2.7.1.69), encoded by LpDm1_2189 and LpDm1_2188 and LpDm1_1289 and LpDm1_1290. EIIBC_tre;hpr;ptsI
- H+ [extracellular] + D-Xylose [extracellular] ⇌ H+ [cytoplasm] + D-Xylose [cytoplasm]. D xylose reversible transport, encoded by LpDm1_0988 or LpDm1_2129 or LpDm1_1541.
- arsenite [cytoplasm] + ATP [cytoplasm] + H2O [cytoplasm] → ADP [cytoplasm] + arsenite [extracellular] + H+ [cytoplasm] + Phosphate [cytoplasm]. ASO3tr (EC 3.6.3.16), no gene assigned.
- CO2 [cytoplasm] → CO2 [extracellular]. CO2ex, no gene assigned.
- ATP [cytoplasm] + Fe2+ [extracellular] + H2O [cytoplasm] → ADP [cytoplasm] + Fe2+ [cytoplasm] + H+ [cytoplasm] + Phosphate [cytoplasm]. Iron (II) transport via ABC system, encoded by LpDm1_1940.
- Fe2+ [extracellular] ⇌ Fe2+ [cytoplasm]. Iron (II) transport via diffusion (extracellular to periplasm), no gene assigned.
- ATP [cytoplasm] + Fe3+ [extracellular] + H2O [cytoplasm] → ADP [cytoplasm] + Fe3+ [cytoplasm] + H+ [cytoplasm] + Phosphate [cytoplasm]. Iron (III) transport via ABC system (EC 3.6.3.30), no gene assigned.
- H2 [extracellular] ⇌ H2 [cytoplasm]. H2tr, no gene assigned.
- H2O [extracellular] ⇌ H2O [cytoplasm]. H2Otr, no gene assigned.
- Hydrogen sulfide + 2 O2 → 2 H+ + Sulfate in the cytoplasm. Hydrogen sulfide oxidation, no gene assigned.
- Sodium [extracellular] + Sulfate [extracellular] ⇌ Sodium [cytoplasm] + Sulfate [cytoplasm]. SO4t4, encoded by LpDm1_0054.
- Hydrogen sulfide [cytoplasm] ⇌ Hydrogen sulfide [extracellular]. H2Str, no gene assigned.
- ATP [cytoplasm] + H2O [cytoplasm] + Mn2+ [extracellular] → ADP [cytoplasm] + H+ [cytoplasm] + Mn2+ [cytoplasm] + Phosphate [cytoplasm]. Manganese transport via ABC system (EC 3.6.3.35), encoded by LpDm1_0169 or LpDm1_1129 or LpDm1_1130 or LpDm1_1131.
- H+ [extracellular] + Mn2+ [extracellular] → H+ [cytoplasm] + Mn2+ [cytoplasm]. Manganese transport in via proton symport, encoded by LpDm1_0134 or LpDm1_2182 or LpDm1_1671.
- 2 H+ [extracellular] + Sodium [cytoplasm] → 2 H+ [cytoplasm] + Sodium [extracellular]. Sodium proton antiporter (H:NA is 2), encoded by LpDm1_0012 or LpDm1_0786 or LpDm1_0726.
- O2 [extracellular] → O2 [cytoplasm]. Oxygen transport via diffusion (extracellular to periplasm), no gene assigned.
- ATP [cytoplasm] + H2O [cytoplasm] + Phosphate [extracellular] ⇌ ADP [cytoplasm] + H+ [cytoplasm] + 2 Phosphate [cytoplasm]. Phosphate transport via ABC system (EC 3.6.3.27), encoded by LpDm1_1216 and LpDm1_1226 and LpDm1_1227 and LpDm1_1228 and LpDm1_1229 and LpDm1_1230 and LpDm1_1231.
- H+ [extracellular] + Phosphate [extracellular] ⇌ H+ [cytoplasm] + Phosphate [cytoplasm]. PIt6, encoded by non-geneassociatedreaction.
- Adenine [extracellular] + H+ [extracellular] ⇌ Adenine [cytoplasm] + H+ [cytoplasm]. Adenine transport in via proton symport, encoded by LpDm1_2020.
- Cytosine [extracellular] + H+ [extracellular] ⇌ Cytosine [cytoplasm] + H+ [cytoplasm]. CSNt6, encoded by LpDm1_2020.
- dUMP [extracellular] + H+ [extracellular] ⇌ dUMP [cytoplasm] + H+ [cytoplasm]. dUMPt, no gene assigned.
- Deoxyuridine [extracellular] + H+ [extracellular] ⇌ Deoxyuridine [cytoplasm] + H+ [cytoplasm]. Deoxyuridine transport via diffusion, no gene assigned.
- Guanine [extracellular] + H+ [extracellular] → Guanine [cytoplasm] + H+ [cytoplasm]. GUAt2, encoded by LpDm1_2020 or LpDm1_1651.
- H+ [extracellular] + Hypoxanthine [extracellular] ⇌ H+ [cytoplasm] + Hypoxanthine [cytoplasm]. Hypoxanthine transport, encoded by LpDm1_0625 or LpDm1_1651.
- H+ [extracellular] + Inosine [extracellular] ⇌ H+ [cytoplasm] + Inosine [cytoplasm]. INSt2r, encoded by non-geneassociatedreaction.
- H+ [extracellular] + Thymidine [extracellular] → H+ [cytoplasm] + Thymidine [cytoplasm]. Thymidine transport in via proton symport, encoded by LpDm1_2480.
- H+ [extracellular] + Uracil [extracellular] ⇌ H+ [cytoplasm] + Uracil [cytoplasm]. Uracil transport in via proton symport, encoded by LpDm1_0522.
- H+ [extracellular] + Uridine [extracellular] ⇌ H+ [cytoplasm] + Uridine [cytoplasm]. Uridine facilated transport in cytosol, no gene assigned.
- H+ [extracellular] + Xanthine [extracellular] ⇌ H+ [cytoplasm] + Xanthine [cytoplasm]. XANt2r, encoded by LpDm1_0627.
- Biotin [extracellular] + H+ [extracellular] → Biotin [cytoplasm] + H+ [cytoplasm]. Biotin uptake, encoded by LpDm1_2124.
- CoA [cytoplasm] ⇌ CoA [extracellular]. COAtex, no gene assigned.
- Folate [extracellular] + H+ [extracellular] ⇌ Folate [cytoplasm] + H+ [cytoplasm]. Folate transport via proton simport, encoded by non-geneassociatedreaction.
- Nicotinate [extracellular] → Nicotinate [cytoplasm]. NACUP, encoded by non-geneassociatedreaction.
- Nicotinamide D-ribonucleotide [cytoplasm] ⇌ Nicotinamide D-ribonucleotide [extracellular]. NMN permease, encoded by LpDm1_0935.
- H+ [extracellular] + Pyridoxine [extracellular] → H+ [cytoplasm] + Pyridoxine [cytoplasm]. PDXt2, encoded by non-geneassociatedreaction.
- H+ [extracellular] + (R)-Pantothenate [extracellular] ⇌ H+ [cytoplasm] + (R)-Pantothenate [cytoplasm]. Pantothenate reversible transport via proton symport, encoded by non-geneassociatedreaction.
- H+ [extracellular] + Pyridoxamine [extracellular] ⇌ H+ [cytoplasm] + Pyridoxamine [cytoplasm]. PYDAMt, encoded by non-geneassociatedreaction.
- Pyridoxal 5-phosphate [extracellular] ⇌ Pyridoxal 5-phosphate [cytoplasm]. PYDX5P2tr, no gene assigned.
- H+ [extracellular] + Riboflavin [extracellular] → H+ [cytoplasm] + Riboflavin [cytoplasm]. Riboflavin transport in via proton symport, encoded by LpDm1_2659.
- L-Arginine [extracellular] + ATP [cytoplasm] + H2O [cytoplasm] → ADP [cytoplasm] + L-Arginine [cytoplasm] + H+ [cytoplasm] + Phosphate [cytoplasm]. L-arginine transport via ABC system (EC 3.6.3.21), no gene assigned.
- L-Arginine [extracellular] + Ornithine [cytoplasm] ⇌ L-Arginine [cytoplasm] + Ornithine [extracellular]. Arginine/ornithine antiporter, encoded by LpDm1_1682.
- L-Arginine [cytoplasm] + H+ [extracellular] → L-Arginine [extracellular] + H+ [cytoplasm]. L-arginine transport out via proton antiport (cytoplasm to periplasm), encoded by LpDm1_0033.
- Citrate [extracellular] + L-Lactate [cytoplasm] → Citrate [cytoplasm] + L-Lactate [extracellular]. CITLACap, encoded by non-geneassociatedreaction.
- H+ [extracellular] + L-Lactate [extracellular] ⇌ H+ [cytoplasm] + L-Lactate [cytoplasm]. L-LACt2, encoded by LpDm1_2717.
- L-Lactate [cytoplasm] + L-Malate [extracellular] → L-Lactate [extracellular] + L-Malate [cytoplasm]. MALLACap, encoded by LpDm1_0856 or LpDm1_1717 or LpDm1_1433.
- Glycerol [cytoplasm] ⇌ Glycerol [extracellular]. Glycerol transport via channel, encoded by LpDm1_1401 or LpDm1_0950 or LpDm1_0417 or LpDm1_1361 or LpDm1_1763.
- Glycerol [extracellular] → Glycerol [cytoplasm]. GLYCt1, encoded by LpDm1_1763 or LpDm1_1401 or LpDm1_0950 or LpDm1_1073 or LpDm1_0417.
- ATP [cytoplasm] + H2O [cytoplasm] + Thiamin [extracellular] → ADP [cytoplasm] + H+ [cytoplasm] + Phosphate [cytoplasm] + Thiamin [cytoplasm]. Thiamine transport via ABC system, encoded by LpDm1_2222 and LpDm1_2223.
- H+ [cytoplasm] + Thiamin [cytoplasm] ⇌ H+ [extracellular] + Thiamin [extracellular]. THMt, encoded by LpDm1_2020.